Reaction: nucleobase (MNXM65016) [side 1] + a 2'-deoxyribonucleoside (MNXM734511) [side 1] = nucleobase (MNXM65016) [side 2] + a 2'-deoxyribonucleoside (MNXM734511) [side 2]
Mass and charge balanced. Transport between compartments.

The same reaction in each source database:
- KEGG: Deoxynucleoside [inside] + Base [inside] <=> Deoxynucleoside [outside] + Base [outside]

Names: nucleoside:purine(pyrimidine) deoxy-D-ribosyltransferase; nucleoside deoxyribosyltransferase
EC numbers: 2.4.2.6 (nucleoside deoxyribosyltransferase)
Source identifiers: KEGG R04168#1
MetaNetX MNXR108705
